# Micafungin
KEGG drug group DG00637

[Members]
* D08218  Micafungin (INN)
* D02465  Micafungin sodium (JAN/USAN)  <JP/US>
* D11010  Micafungin sodium hydrate (JAN)  <JP>

[Comment]
* ATC code: J02AX05
